Organism: Homo sapiens
Source: CORUM
Cell line: HT1080 cells
Purification: coimmunoprecipitation; molecular sieving
Reference: PMID 12887920

Subunits (6):
- FADD (Fas associated via death domain): FAS-associated death domain protein
- CASP8 (caspase 8): Caspase-8
- BIRC2 (baculoviral IAP repeat containing 2): Baculoviral IAP repeat-containing protein 2
- TRADD (TNFRSF1A associated via death domain): Tumor necrosis factor receptor type 1-associated DEATH domain protein
- TRAF2 (TNF receptor associated factor 2): TNF receptor-associated factor 2
- RIPK1 (receptor interacting serine/threonine kinase 1): Receptor-interacting serine/threonine-protein kinase 1

Complex: Pro-death complex II, cytosolic
Membrane-associated complex I triggers an NF-kappaB response but not apoptosis, while cytoplasmic complex II induces apoptosis, provided that the NF-kappaB signaling of complex I does not induce the expression of anti-apoptotic proteins such as FLIPL. Thus, TNFR1-mediated-signal transduction includes a checkpoint, resulting in cell death (via complex II) in instances where the initial signal (via complex I, NF-kappa B) fails to be activated (PMID: 12887920).
Synonyms: Complex II; Pro-necrotic complex II; CASP8-associated complex II, cytosolic
Functions: cytoplasm; tumor necrosis factor-mediated signaling pathway; positive regulation of apoptotic process; regulation of inflammatory response
